Candidate Homo sapiens genes, from OCR of the figure and alias matching: PIGW, GPI, GNPDA1, CYP51A1, MAP3K8, CROT

Caption: Mechanism of action of futuristic drugs/agents for mucormycosis treatment []. Fosmanogepix (APX001) targets GWT1 protein, which modulates glycosyl phosphatidylinositol (GPI) post-translational modification pathway and inhibits inositol acylation in the fungal cell membrane []. bycA mRNA is the negative regulator for hyphal growth that, in turn, is inhibited by calcineurin. Thus, calcineurin is the positive regulator for hyphal growth and the introduction of virulent traits []. Calcineurin inhibitors block calcineurin and appear likely to be a potential futuristic drug for mucormycosis infection. Additionally, ergosterol is the primary factor acting to induce the expression of virulent fungal traits []. Statins inhibit HMG-CoA reductase acting in the mevalonate pathway, as well as ergosterol synthesis []. VT-1161 inhibits fungal CYP51 and blocks ergosterol synthesis [] Anti-CotH antibody targets CotH proteins which are widely present in the Mucorales surface and prevents invasion augmenting opsonophagocytosis.
Paper: Surge of mucormycosis during the COVID-19 pandemic. Paulami Dam, et al. Travel Med Infect Dis. 2023 March-April;52:102557-102557. PMC9940844, F6
Pathway figure: Surge of mucormycosis during the COVID-19 pandemic
